# UBE2Z
Type: protein
Organism: Homo sapiens
Identifier: Q9H832
Protein name: Ubiquitin-conjugating enzyme E2 Z

Curated causal relations that act on it:
Ub:E1 (UBA1 substrate) (complex: UBA1, Ubiquitin) up-regulates the activity of UBE2Z by ubiquitination.
  Evidence (PMID 34199813; Homo sapiens): The ubiquitination process is mediated sequentially by three classes of enzymes consisting of a Ub-activating enzyme E1, a Ub-conjugating enzyme E2, and a Ub ligase E3. Ub is first activated by E1 in an adenosine 5′-triphosphate (ATP)-dependent manner t

Ub:E1 (UBA6 substrate) (complex: UBA6, Ubiquitin) up-regulates the activity of UBE2Z by ubiquitination.
  Evidence (PMID 34199813; Homo sapiens): The ubiquitination process is mediated sequentially by three classes of enzymes consisting of a Ub-activating enzyme E1, a Ub-conjugating enzyme E2, and a Ub ligase E3. Ub is first activated by E1 in an adenosine 5′-triphosphate (ATP)-dependent manner t